Reaction: L-alanine + L-lysine + L-threonine = Alanyl-Lysine-Threonine + 2 H2O
Mass and charge balanced.

The same reaction in each source database:
- BiGG: L-Alanine + L-Lysine + L-Threonine = 2 H2O H2O + Alanyl-Lysine-Threonine
- VMH: 2 Water + Alanyl-Lysine-Threonine => L-alanine + L-threonine + L-lysine

Names: Metabolism (Formation/Degradation) of AlaLysThr

Source identifiers: BiGG ALALYSTHRr, VMH ALALYSTHRr
MetaNetX MNXR154543
